oxalate degradation V

1 reaction in ModelSEED biochemistry, ordered through shared intermediates.

1. Oxalate carboxy-lyase (rxn00373): H+ + Oxalate => CO2 + Formate. EC 4.1.1.2

Classes: Oxalate Degradation; Carboxylate Degradation; Degradation/Utilization/Assimilation